ZDB-PUB-200612-1
Organism: Danio rerio
Type: Gene Ontology causal activity model

Activities:
1. activity of hcfc1a [PMID 32522152]
   is causally upstream of or within brain development [PMID 32522152]

Gene products: hcfc1a